A biochemical reaction

## Equation
Glutathione + Formaldehyde <=> S-(Hydroxymethyl)glutathione

## Compounds
* Glutathione (C00051, C10H17N3O6S)
* Formaldehyde (C00067, CH2O)
* S-(Hydroxymethyl)glutathione (C14180, C11H19N3O7S)

## Substrate-product pairs
* Glutathione / S-(Hydroxymethyl)glutathione (RC00069)
* Formaldehyde / S-(Hydroxymethyl)glutathione (RC01707)

## Pathways
* Methane metabolism (map00680)
* Metabolic pathways (map01100)
* Microbial metabolism in diverse environments (map01120)
* Carbon metabolism (map01200)

The reaction described above: S-(hydroxymethyl)glutathione formaldehyde-lyase (glutathione-forming)
KEGG reaction R06982
Also called: S-(hydroxymethyl)glutathione synthase

## Enzymes
* S-(hydroxymethyl)glutathione synthase (EC 4.4.1.22)

## Orthologs
* S-(hydroxymethyl)glutathione synthase (gfa, K03396)

## Comment
* spontaneous
* This reaction is accelerated by enzyme ec 4.4.1.22.

## Cross-references
* RHEA: 22491
